NAD(+) biosynthesis in Xenopus tropicalis (Western clawed frog) (Silurana tropicalis)

Class: Cofactor biosynthesis

Sub-pathway: NAD(+) from nicotinamide D-ribonucleotide
Step 1 of 1: Nicotinamide/nicotinic acid mononucleotide adenylyltransferase 2, gene nmnat2, UniProt A4IH61, EC 2.7.7.1, 2.7.7.18
  beta-nicotinamide D-ribonucleotide + ATP + H(+) <=> diphosphate + NAD(+) [RHEA:21360]
  nicotinate beta-D-ribonucleotide + ATP + H(+) <=> deamido-NAD(+) + diphosphate [RHEA:22860]
  Cofactors: Mg(2+)
  Location: Golgi apparatus membrane; Lipid-anchor. Cytoplasmic vesicle membrane; Lipid-anchor. Cytoplasm. Cell projection, axon
  Function: Nicotinamide/nicotinate-nucleotide adenylyltransferase that acts as an axon maintenance factor. Axon survival factor required for the maintenance of healthy axons: acts by delaying Wallerian axon degeneration, an evolutionarily conserved process that drives the loss of damaged axons. Catalyzes the formation of NAD(+) from nicotinamide mononucleotide (NMN) and ATP. Can also use the deamidated form; nicotinic acid mononucleotide (NaMN) as substrate but with a lower efficiency. Also catalyzes the reverse reaction, i.e. the pyrophosphorolytic cleavage of NAD(+). For the pyrophosphorolytic activity prefers NAD(+), NADH and NaAD as substrates and degrades nicotinic acid adenine dinucleotide phosphate (NHD) less effectively. Also acts as an activator of ADP-ribosylation by supporting the catalytic activity of PARP16 and promoting mono-ADP-ribosylation of ribosomes by PARP16. May be involved in the maintenance of axonal integrity (By similarity).
  Evidence for the pathway: by similarity

Sub-pathway: deamido-NAD(+) from nicotinate D-ribonucleotide
Step 1 of 1: Nicotinamide/nicotinic acid mononucleotide adenylyltransferase 2, gene nmnat2, UniProt A4IH61, EC 2.7.7.1, 2.7.7.18
  beta-nicotinamide D-ribonucleotide + ATP + H(+) <=> diphosphate + NAD(+) [RHEA:21360]
  nicotinate beta-D-ribonucleotide + ATP + H(+) <=> deamido-NAD(+) + diphosphate [RHEA:22860]
  Cofactors: Mg(2+)
  Location: Golgi apparatus membrane; Lipid-anchor. Cytoplasmic vesicle membrane; Lipid-anchor. Cytoplasm. Cell projection, axon
  Function: Nicotinamide/nicotinate-nucleotide adenylyltransferase that acts as an axon maintenance factor. Axon survival factor required for the maintenance of healthy axons: acts by delaying Wallerian axon degeneration, an evolutionarily conserved process that drives the loss of damaged axons. Catalyzes the formation of NAD(+) from nicotinamide mononucleotide (NMN) and ATP. Can also use the deamidated form; nicotinic acid mononucleotide (NaMN) as substrate but with a lower efficiency. Also catalyzes the reverse reaction, i.e. the pyrophosphorolytic cleavage of NAD(+). For the pyrophosphorolytic activity prefers NAD(+), NADH and NaAD as substrates and degrades nicotinic acid adenine dinucleotide phosphate (NHD) less effectively. Also acts as an activator of ADP-ribosylation by supporting the catalytic activity of PARP16 and promoting mono-ADP-ribosylation of ribosomes by PARP16. May be involved in the maintenance of axonal integrity (By similarity).
  Evidence for the pathway: by similarity

Sub-pathway: quinolinate from L-kynurenine
Step 1 of 3: Kynurenine 3-monooxygenase, gene kmo, UniProt Q6DIZ8, EC 1.14.13.9
  L-kynurenine + NADPH + O2 + H(+) = 3-hydroxy-L-kynurenine + NADP(+) + H2O [RHEA:20545]
  Cofactors: FAD
  Location: Mitochondrion outer membrane; Multi-pass membrane protein
  Function: Catalyzes the hydroxylation of L-kynurenine (L-Kyn) to form 3-hydroxy-L-kynurenine (L-3OHKyn). Required for synthesis of quinolinic acid.
  Evidence for the pathway: by sequence model
Step 3 of 3: 3-hydroxyanthranilate 3,4-dioxygenase, gene haao, UniProt Q6DIZ0, EC 1.13.11.6
  3-hydroxyanthranilate + O2 = (2Z,4Z)-2-amino-3-carboxymuconate 6-semialdehyde [RHEA:17953]
  Cofactors: Fe(2+)
  Location: Cytoplasm, cytosol
  Evidence for the pathway: by sequence model
